One subsystem of iJN746, a genome-scale metabolic model of Pseudomonas putida KT2440: 58 reactions and 12 genes.

1. Acetyl-CoA carboxylase, EC 6.4.1.2
   Acetyl-CoA + ATP + Bicarbonate ⇌ ADP + H+ + Malonyl CoA + Phosphate  (cytosol)
   Genes: accC-1 and accD and accA and accB

2. Malonyl-CoA-ACP transacylase, EC 2.3.1.85, 2.3.1.86, 2.3.1.0, 2.3.1.39, 2.3.1.-
   Acyl carrier protein + Malonyl CoA ⇌ Coenzyme A + Malonyl-[acyl-carrier protein]  (cytosol)
   Genes: fabD

3. 3-oxoacyl-[acyl-carrier-protein] synthase (n-C10:0), EC 2.3.1.86
   H+ + Malonyl-[acyl-carrier protein] + Octanoyl-ACP (n-C8:0ACP) → 3-Oxodecanoyl-[acyl-carrier protein] + Acyl carrier protein + CO2  (cytosol)
   Genes: fabF or fabB

4. 3-oxoacyl-[acyl-carrier-protein] reductase (n-C10:0), EC 2.3.1.86, 2.3.1.-, 2.3.1.85, 1.1.1.100
   3-Oxodecanoyl-[acyl-carrier protein] + H+ + Nicotinamide adenine dinucleotide phosphate - reduced ⇌ (R)-3-Hydroxydecanoyl-[acyl-carrier protein] + Nicotinamide adenine dinucleotide phosphate  (cytosol)
   Genes: fabG

5. 3-hydroxyacyl-[acyl-carrier-protein] dehydratase (n-C10:0), EC 2.3.1.85, 4.2.1.58, 4.2.1.60, 2.3.1.86, 4.2.1.61, 4.2.1.59, 2.3.1.-
   (R)-3-Hydroxydecanoyl-[acyl-carrier protein] → H2O + Trans-Dec-2-enoyl-[acyl-carrier protein]  (cytosol)
   Genes: fabZ or fabA

6. Enoyl-[acyl-carrier-protein] reductase (NADPH) (n-C10:0), EC 2.3.1.86
   H+ + Nicotinamide adenine dinucleotide phosphate - reduced + Trans-Dec-2-enoyl-[acyl-carrier protein] → Decanoyl-ACP (n-C10:0ACP) + Nicotinamide adenine dinucleotide phosphate  (cytosol)

7. 3-oxoacyl-[acyl-carrier-protein] synthase (n-C12:0), EC 2.3.1.86
   Decanoyl-ACP (n-C10:0ACP) + H+ + Malonyl-[acyl-carrier protein] → 3-Oxododecanoyl-[acyl-carrier protein] + Acyl carrier protein + CO2  (cytosol)
   Genes: fabF or fabB

8. 3-oxoacyl-[acyl-carrier-protein] reductase (n-C12:0), EC 2.3.1.86, 2.3.1.-, 2.3.1.85, 1.1.1.100
   3-Oxododecanoyl-[acyl-carrier protein] + H+ + Nicotinamide adenine dinucleotide phosphate - reduced ⇌ (R)-3-Hydroxydodecanoyl-[acyl-carrier protein] + Nicotinamide adenine dinucleotide phosphate  (cytosol)
   Genes: fabG

9. 3-hydroxyacyl-[acyl-carrier-protein] dehydratase (n-C12:0), EC 2.3.1.85, 4.2.1.58, 4.2.1.60, 2.3.1.86, 4.2.1.61, 4.2.1.59, 2.3.1.-
   (R)-3-Hydroxydodecanoyl-[acyl-carrier protein] → H2O + Trans-Dodec-2-enoyl-[acyl-carrier protein]  (cytosol)
   Genes: fabA or fabZ

10. Enoyl-[acyl-carrier-protein] reductase (NADPH) (n-C12:0), EC 2.3.1.86
   H+ + Nicotinamide adenine dinucleotide phosphate - reduced + Trans-Dodec-2-enoyl-[acyl-carrier protein] → Dodecanoyl-ACP (n-C12:0ACP) + Nicotinamide adenine dinucleotide phosphate  (cytosol)

11. 3-oxoacyl-[acyl-carrier-protein] synthase (n-C14:0), EC 2.3.1.86
   Dodecanoyl-ACP (n-C12:0ACP) + H+ + Malonyl-[acyl-carrier protein] → 3-Oxotetradecanoyl-[acyl-carrier protein] + Acyl carrier protein + CO2  (cytosol)
   Genes: fabF or fabB

12. 3-oxoacyl-[acyl-carrier-protein] reductase (n-C14:0), EC 2.3.1.86, 2.3.1.-, 2.3.1.85, 1.1.1.100
   3-Oxotetradecanoyl-[acyl-carrier protein] + H+ + Nicotinamide adenine dinucleotide phosphate - reduced ⇌ (R)-3-Hydroxytetradecanoyl-[acyl-carrier protein] + Nicotinamide adenine dinucleotide phosphate  (cytosol)
   Genes: fabG

13. 3-hydroxyacyl-[acyl-carrier-protein] dehydratase (n-C14:0), EC 2.3.1.85, 2.3.1.86, 4.2.1.61, 4.2.1.59, 2.3.1.-
   (R)-3-Hydroxytetradecanoyl-[acyl-carrier protein] → H2O + Trans-Tetradec-2-enoyl-[acyl-carrier protein]  (cytosol)
   Genes: fabZ or fabA

14. Enoyl-[acyl-carrier-protein] reductase (NADPH) (n-C14:0), EC 2.3.1.86
   H+ + Nicotinamide adenine dinucleotide phosphate - reduced + Trans-Tetradec-2-enoyl-[acyl-carrier protein] → Myristoyl-ACP (n-C14:0ACP) + Nicotinamide adenine dinucleotide phosphate  (cytosol)

15. 3-oxoacyl-[acyl-carrier-protein] synthase (n-C16:0), EC 2.3.1.86
   H+ + Malonyl-[acyl-carrier protein] + Myristoyl-ACP (n-C14:0ACP) → 3-Oxohexadecanoyl-[acyl-carrier protein] + Acyl carrier protein + CO2  (cytosol)
   Genes: fabF or fabB

16. 3-oxoacyl-[acyl-carrier-protein] reductase (n-C16:0), EC 2.3.1.86, 2.3.1.-, 2.3.1.85, 1.1.1.100
   3-Oxohexadecanoyl-[acyl-carrier protein] + H+ + Nicotinamide adenine dinucleotide phosphate - reduced ⇌ R-3-hydroxypalmitoyl-[acyl-carrier protein] + Nicotinamide adenine dinucleotide phosphate  (cytosol)
   Genes: fabG

17. 3-hydroxyacyl-[acyl-carrier-protein] dehydratase (n-C16:0), EC 2.3.1.85, 2.3.1.86, 4.2.1.61, 4.2.1.59, 2.3.1.-
   R-3-hydroxypalmitoyl-[acyl-carrier protein] → H2O + Trans-Hexadec-2-enoyl-[acyl-carrier protein]  (cytosol)
   Genes: fabZ or fabA

18. Enoyl-[acyl-carrier-protein] reductase (NADPH) (n-C16:0), EC 1.3.1.10
   H+ + Nicotinamide adenine dinucleotide phosphate - reduced + Trans-Hexadec-2-enoyl-[acyl-carrier protein] → Nicotinamide adenine dinucleotide phosphate + Palmitoyl-ACP (n-C16:0ACP)  (cytosol)

19. 3-oxoacyl-[acyl-carrier-protein] synthase (n-C18:0), EC 2.3.1.41
   H+ + Malonyl-[acyl-carrier protein] + Palmitoyl-ACP (n-C16:0ACP) → 3-Oxooctadecanoyl-[acyl-carrier protein] + Acyl carrier protein + CO2  (cytosol)
   Genes: fabB

20. 3-oxoacyl-[acyl-carrier-protein] reductase (n-C18:0), EC 1.1.1.100
   3-Oxooctadecanoyl-[acyl-carrier protein] + H+ + Nicotinamide adenine dinucleotide phosphate - reduced ⇌ (R)-3-Hydroxyoctadecanoyl-[acyl-carrier protein] + Nicotinamide adenine dinucleotide phosphate  (cytosol)
   Genes: fabG

21. 3-hydroxyacyl-[acyl-carrier-protein] dehydratase (n-C18:0), EC 4.2.1.61, 4.2.1.-, 2.3.1.-
   (R)-3-Hydroxyoctadecanoyl-[acyl-carrier protein] → H2O + Trans-octadec-2-enoyl-[acyl-carrier protein]  (cytosol)
   Genes: fabZ or fabA

22. Enoyl-[acyl-carrier-protein] reductase (NADPH) (n-C18:0), EC 1.3.1.10
   H+ + Nicotinamide adenine dinucleotide phosphate - reduced + Trans-octadec-2-enoyl-[acyl-carrier protein] → Nicotinamide adenine dinucleotide phosphate + Octadecanoyl-ACP (n-C18:0ACP)  (cytosol)

23. Acetyl-CoA ACP transacylase, EC 2.3.1.180, 2.3.1.85, 2.3.1.86, 2.3.1.179, 2.3.1.-, 2.3.1.38, 2.3.1.41
   Acyl carrier protein + Acetyl-CoA ⇌ Acetyl-ACP + Coenzyme A  (cytosol)
   Genes: fabB

24. Beta-ketoacyl-ACP synthase, EC 2.3.1.180, 2.3.1.85, 2.3.1.86, 2.3.1.179, 2.3.1.-, 2.3.1.41
   Acetyl-ACP + H+ + Malonyl-[acyl-carrier protein] → Acyl carrier protein + Acetoacetyl-ACP + CO2  (cytosol)
   Genes: fabB

25. 3-oxoacyl-[acyl-carrier-protein] reductase (n-C4:0), EC 1.1.1.100
   Acetoacetyl-ACP + H+ + Nicotinamide adenine dinucleotide phosphate - reduced ⇌ (3R)-3-Hydroxyacyl-[acyl-carrier protein] + Nicotinamide adenine dinucleotide phosphate  (cytosol)
   Genes: fabG

26. 3-hydroxyacyl-[acyl-carrier-protein] dehydratase (n-C4:0), EC 4.2.1.58
   (3R)-3-Hydroxyacyl-[acyl-carrier protein] → But-2-enoyl-[acyl-carrier protein] + H2O  (cytosol)
   Genes: fabZ or fabA

27. Enoyl-[acyl-carrier-protein] reductase (NADPH) (n-C4:0), EC 2.3.1.86
   But-2-enoyl-[acyl-carrier protein] + H+ + Nicotinamide adenine dinucleotide phosphate - reduced → Butyryl-ACP (n-C4:0ACP) + Nicotinamide adenine dinucleotide phosphate  (cytosol)

28. 3-oxoacyl-[acyl-carrier-protein] synthase (n-C6:0), EC 2.3.1.86
   Butyryl-ACP (n-C4:0ACP) + H+ + Malonyl-[acyl-carrier protein] → 3-Oxohexanoyl-[acyl-carrier protein] + Acyl carrier protein + CO2  (cytosol)
   Genes: fabF or fabB

29. 3-oxoacyl-[acyl-carrier-protein] reductase (n-C6:0), EC 2.3.1.86, 2.3.1.-, 2.3.1.85, 1.1.1.100
   3-Oxohexanoyl-[acyl-carrier protein] + H+ + Nicotinamide adenine dinucleotide phosphate - reduced ⇌ (R)-3-Hydroxyhexanoyl-[acyl-carrier protein] + Nicotinamide adenine dinucleotide phosphate  (cytosol)
   Genes: fabG

30. 3-hydroxyacyl-[acyl-carrier-protein] dehydratase (n-C6:0), EC 2.3.1.85, 4.2.1.58, 2.3.1.86, 4.2.1.59, 2.3.1.-
   (R)-3-Hydroxyhexanoyl-[acyl-carrier protein] → H2O + Trans-Hex-2-enoyl-[acyl-carrier protein]  (cytosol)
   Genes: fabA or fabZ

31. Enoyl-[acyl-carrier-protein] reductase (NADPH) (n-C6:0), EC 2.3.1.86
   H+ + Nicotinamide adenine dinucleotide phosphate - reduced + Trans-Hex-2-enoyl-[acyl-carrier protein] → Hexanoyl-ACP (n-C6:0ACP) + Nicotinamide adenine dinucleotide phosphate  (cytosol)

32. 3-oxoacyl-[acyl-carrier-protein] synthase (n-C8:0), EC 2.3.1.86
   H+ + Hexanoyl-ACP (n-C6:0ACP) + Malonyl-[acyl-carrier protein] → 3-Oxooctanoyl-[acyl-carrier protein] + Acyl carrier protein + CO2  (cytosol)
   Genes: fabF or fabB

33. 3-oxoacyl-[acyl-carrier-protein] reductase (n-C8:0), EC 2.3.1.86, 2.3.1.-, 2.3.1.85, 1.1.1.100
   3-Oxooctanoyl-[acyl-carrier protein] + H+ + Nicotinamide adenine dinucleotide phosphate - reduced ⇌ (R)-3-Hydroxyoctanoyl-[acyl-carrier protein] + Nicotinamide adenine dinucleotide phosphate  (cytosol)
   Genes: fabG

34. 3-hydroxyacyl-[acyl-carrier-protein] dehydratase (n-C8:0), EC 2.3.1.85, 4.2.1.58, 2.3.1.86, 4.2.1.61, 4.2.1.59, 2.3.1.-
   (R)-3-Hydroxyoctanoyl-[acyl-carrier protein] → H2O + Trans-Oct-2-enoyl-[acyl-carrier protein]  (cytosol)
   Genes: fabZ or fabA

35. Enoyl-[acyl-carrier-protein] reductase (NADPH) (n-C8:0), EC 2.3.1.86
   H+ + Nicotinamide adenine dinucleotide phosphate - reduced + Trans-Oct-2-enoyl-[acyl-carrier protein] → Nicotinamide adenine dinucleotide phosphate + Octanoyl-ACP (n-C8:0ACP)  (cytosol)

36. Trans-2-decenoyl-ACP isomerase
   Trans-Dec-2-enoyl-[acyl-carrier protein] ⇌ Cis-dec-3-enoyl-[acyl-carrier protein] (n-C10:1)  (cytosol)
   Genes: fabA

37. 3-oxoacyl-[acyl-carrier-protein] synthase (n-C12:1), EC 2.3.1.41
   Cis-dec-3-enoyl-[acyl-carrier protein] (n-C10:1) + H+ + Malonyl-[acyl-carrier protein] → 3-oxo-cis-dodec-5-enoyl-[acyl-carrier protein] + Acyl carrier protein + CO2  (cytosol)
   Genes: fabB

38. 3-oxoacyl-[acyl-carrier-protein] reductase (n-C12:1), EC 1.1.1.100
   3-oxo-cis-dodec-5-enoyl-[acyl-carrier protein] + H+ + Nicotinamide adenine dinucleotide phosphate - reduced → (R)-3-hydroxy-cis-dodec-5-enoyl-[acyl-carrier protein] + Nicotinamide adenine dinucleotide phosphate  (cytosol)
   Genes: fabG

39. 3-hydroxyacyl-[acyl-carrier-protein] dehydratase (n-C12:1), EC 4.2.1.61
   (R)-3-hydroxy-cis-dodec-5-enoyl-[acyl-carrier protein] → H2O + Trans-3-cis-5-dodecenoyl-[acyl-carrier protein]  (cytosol)
   Genes: fabA or fabZ

40. Enoyl-[acyl-carrier-protein] reductase (NADPH) (n-C12:1), EC 1.3.1.10
   H+ + Nicotinamide adenine dinucleotide phosphate - reduced + Trans-3-cis-5-dodecenoyl-[acyl-carrier protein] → Cis-dodec-5-enoyl-[acyl-carrier protein] (n-C12:1) + Nicotinamide adenine dinucleotide phosphate  (cytosol)

41. 3-oxoacyl-[acyl-carrier-protein] synthase (n-C14:1), EC 2.3.1.41
   Cis-dodec-5-enoyl-[acyl-carrier protein] (n-C12:1) + H+ + Malonyl-[acyl-carrier protein] → 3-oxo-cis-myristol-7-eoyl-[acyl-carrier protein] + Acyl carrier protein + CO2  (cytosol)
   Genes: fabB

42. 3-oxoacyl-[acyl-carrier-protein] reductase (n-C14:1), EC 1.1.1.100
   3-oxo-cis-myristol-7-eoyl-[acyl-carrier protein] + H+ + Nicotinamide adenine dinucleotide phosphate - reduced → (R)-3-hydroxy-cis-myristol-7-eoyl-[acyl-carrier protein] + Nicotinamide adenine dinucleotide phosphate  (cytosol)
   Genes: fabG

43. 3-hydroxyacyl-[acyl-carrier-protein] dehydratase (n-C14:1), EC 4.2.1.61
   (R)-3-hydroxy-cis-myristol-7-eoyl-[acyl-carrier protein] → H2O + Trans-3-cis-7-myristoleoyl-[acyl-carrier protein]  (cytosol)
   Genes: fabA or fabZ

44. Enoyl-[acyl-carrier-protein] reductase (NADPH) (n-C14:1), EC 1.3.1.10
   H+ + Nicotinamide adenine dinucleotide phosphate - reduced + Trans-3-cis-7-myristoleoyl-[acyl-carrier protein] → Nicotinamide adenine dinucleotide phosphate + Cis-tetradec-7-enoyl-[acyl-carrier protein] (n-C14:1)  (cytosol)

45. 3-oxoacyl-[acyl-carrier-protein] synthase (n-C16:1), EC 2.3.1.41
   H+ + Malonyl-[acyl-carrier protein] + Cis-tetradec-7-enoyl-[acyl-carrier protein] (n-C14:1) → 3-oxo-cis-palm-9-eoyl-[acyl-carrier protein] + Acyl carrier protein + CO2  (cytosol)
   Genes: fabB

46. 3-oxoacyl-[acyl-carrier-protein] reductase (n-C16:1), EC 1.1.1.100
   3-oxo-cis-palm-9-eoyl-[acyl-carrier protein] + H+ + Nicotinamide adenine dinucleotide phosphate - reduced → (R)-3-hydroxy-cis-palm-9-eoyl-[acyl-carrier protein] + Nicotinamide adenine dinucleotide phosphate  (cytosol)
   Genes: fabG

47. 3-hydroxyacyl-[acyl-carrier-protein] dehydratase (n-C16:1), EC 4.2.1.61
   (R)-3-hydroxy-cis-palm-9-eoyl-[acyl-carrier protein] → H2O + Trans-3-cis-9-palmitoleoyl-[acyl-carrier protein]  (cytosol)
   Genes: fabA or fabZ

48. Enoyl-[acyl-carrier-protein] reductase (NADPH) (n-C16:1), EC 1.3.1.10
   H+ + Nicotinamide adenine dinucleotide phosphate - reduced + Trans-3-cis-9-palmitoleoyl-[acyl-carrier protein] → Cis-hexadec-9-enoyl-[acyl-carrier protein] (n-C16:1) + Nicotinamide adenine dinucleotide phosphate  (cytosol)

49. 3-oxoacyl-[acyl-carrier-protein] synthase (n-C18:1), EC 2.3.1.179
   H+ + Cis-hexadec-9-enoyl-[acyl-carrier protein] (n-C16:1) + Malonyl-[acyl-carrier protein] → 3-oxo-cis-vacc-11-enoyl-[acyl-carrier protein] + Acyl carrier protein + CO2  (cytosol)
   Genes: fabB

50. 3-oxoacyl-[acyl-carrier-protein] reductase (n-C18:1), EC 1.1.1.100
   3-oxo-cis-vacc-11-enoyl-[acyl-carrier protein] + H+ + Nicotinamide adenine dinucleotide phosphate - reduced → (R)-3-hydroxy-cis-vacc-11-enoyl-[acyl-carrier protein] + Nicotinamide adenine dinucleotide phosphate  (cytosol)
   Genes: fabG

51. 3-hydroxyacyl-[acyl-carrier-protein] dehydratase (n-C18:1), EC 4.2.1.61
   (R)-3-hydroxy-cis-vacc-11-enoyl-[acyl-carrier protein] → H2O + Trans-3-cis-11-vacceoyl-[acyl-carrier protein]  (cytosol)
   Genes: fabZ or fabA

52. Enoyl-[acyl-carrier-protein] reductase (NADPH) (n-C18:1), EC 1.3.1.10
   H+ + Nicotinamide adenine dinucleotide phosphate - reduced + Trans-3-cis-11-vacceoyl-[acyl-carrier protein] → Nicotinamide adenine dinucleotide phosphate + Cis-octadec-11-enoyl-[acyl-carrier protein] (n-C18:1)  (cytosol)

53. Beta-ketoacyl-ACP synthase (2), EC 2.3.1.180
   Acetyl-CoA + H+ + Malonyl-[acyl-carrier protein] → Acetoacetyl-ACP + CO2 + Coenzyme A  (cytosol)
   Genes: PP_4379

54. Malonyl-ACP decarboxylase, EC 4.1.1.87
   H+ + Malonyl-[acyl-carrier protein] → Acetyl-ACP + CO2  (cytosol)
   Genes: fabB

55. Cyclopropane fatty acid synthase (Phosphatidylethanolamine, n-C16:0), EC 2.1.1.79
   2 S-Adenosyl-L-methionine + Phosphatidylethanolamine (dihexadec-9enoyl, n-C16:1) → 2 S-Adenosyl-L-homocysteine + Cyclopropane phosphatidylethanolamine (dihexadec-9,10-cyclo-anoyl, n-C16:0 cyclo) + 2 H+  (cytosol)
   Genes: cfa

56. Cyclopropane fatty acid synthase (Phosphatidylglycerol, n-C16:0), EC 2.1.1.79
   2 S-Adenosyl-L-methionine + Phosphatidylglycerol (dihexadec-9-enoyl, n-C16:1) → 2 S-Adenosyl-L-homocysteine + Cyclopropane phosphatidylglycerol (dihexadec-9,10-cyclo-anoyl, n-C16:0 cyclo) + 2 H+  (cytosol)
   Genes: cfa

57. Cyclopropane fatty acid synthase (Phosphatidylethanolamine, n-C18:0), EC 2.1.1.79
   2 S-Adenosyl-L-methionine + Phosphatidylethanolamine (dioctadec-11-enoyl, n-C18:1) → 2 S-Adenosyl-L-homocysteine + Cyclopropane phosphatidylethanolamine (dioctadec-11,12-cyclo-anoyl, n-C18:0 cyclo) + 2 H+  (cytosol)
   Genes: cfa

58. Cyclopropane fatty acid synthase (Phosphatidylglycerol, n-C18:0), EC 2.1.1.79
   2 S-Adenosyl-L-methionine + Phosphatidylglycerol (dioctadec-11-enoyl, n-C18:1) → 2 S-Adenosyl-L-homocysteine + Cyclopropane phosphatidylglycerol (dioctadec-11,12-cyclo-anoyl, n-C18:0 cyclo) + 2 H+  (cytosol)
   Genes: cfa

Genes: fabG, fabF, fabB, fabZ, fabA, accC-1, accD, accA, accB, cfa, PP_4379, fabD

Subsystem: Fatty Acid  Biosynthesis